Curated chemical-gene interactions, Comparative Toxicogenomics Database
Organism: Salmo salar

Effects on cell and tissue processes:
- [Dichlorodiphenyl Dichloroethylene affects vitamin B6 metabolic process] which results in increased abundance of the compound, in Hepatocytes, Cells, Cultured (PMID 29148584)

Compound: Pyridoxamine (MeSH D011733)
